Organism: Homo sapiens
Source: miRTarBase
Content: experimentally tested microRNA to target interactions; genes are those of the organism named

Weak evidence from HITS-CLIP, PMID 19536157 (3):
- FEM1A (fem-1 homolog A)
- PNMA8B (PNMA family member 8B)
- SCRT1 (scratch family transcriptional repressor 1)

Weak evidence from HITS-CLIP, PMID 23313552 (13):
- KIAA1328 (KIAA1328)
- ZNF708 (zinc finger protein 708)
- ATXN2 (ataxin 2)
- MED28 (mediator complex subunit 28)
- C11orf58 (chromosome 11 open reading frame 58)
- ZNF641 (zinc finger protein 641)
- ANP32B (acidic nuclear phosphoprotein 32 family member B)
- LLGL1 (LLGL scribble cell polarity complex component 1)
- FBXO45 (F-box protein 45)
- INMT (indolethylamine N-methyltransferase)
- RETREG2 (reticulophagy regulator family member 2)
- LRTOMT (leucine rich transmembrane and O-methyltransferase domain containing)
- METTL21A (methyltransferase 21A, HSPA lysine)

Weak evidence from HITS-CLIP, PMID 23824327 (21):
- ENTPD5 (ectonucleoside triphosphate diphosphohydrolase 5)
- ARMH3 (armadillo like helical domain containing 3)
- TNFAIP8 (TNF alpha induced protein 8)
- AFG2A (AAA ATPase AFG2A)
- PMPCA (peptidase, mitochondrial processing subunit alpha)
- CERT1 (ceramide transporter 1)
- SLC38A7 (solute carrier family 38 member 7)
- CELSR3 (cadherin EGF LAG seven-pass G-type receptor 3)
- FOSL2 (FOS like 2, AP-1 transcription factor subunit)
- MRPS16 (mitochondrial ribosomal protein S16)
- HAUS5 (HAUS augmin like complex subunit 5)
- SP110 (SP110 nuclear body protein)
- TMEM239 (transmembrane protein 239)
- RRP36 (ribosomal RNA processing 36)
- TRAPPC2 (trafficking protein particle complex subunit 2)
- HUS1 (HUS1 checkpoint clamp component)
- MAN1C1 (mannosidase alpha class 1C member 1)
- ABI2 (abl interactor 2)
- MIOX (myo-inositol oxygenase)
- OSBPL10 (oxysterol binding protein like 10)
- YIPF4 (Yip1 domain family member 4)

Weak evidence from HITS-CLIP, PMID 24906430 (2):
TRIOBP, UBLCP1

Weak evidence from HITS-CLIP, PMID 27418678 (1):
GLI2

Weak evidence from PAR-CLIP, PMID 20371350 (3):
GDI1, DCAF7, GPR173

Weak evidence from PAR-CLIP, PMID 21572407 (4):
- H2BC21 (H2B clustered histone 21)
- ULK1 (unc-51 like autophagy activating kinase 1)
- TNRC18P2 (trinucleotide repeat containing 18 pseudogene 2)
- ADM (adrenomedullin)

Weak evidence from PAR-CLIP, PMID 22012620 (2):
ESRRB, GPR82

Weak evidence from PAR-CLIP, PMID 23446348 (13):
- H1-4 (H1.4 linker histone, cluster member)
- H2AC8 (H2A clustered histone 8)
- H3-4 (H3.4 histone, cluster member)
- METTL14 (methyltransferase 14, N6-adenosine-methyltransferase non-catalytic subunit)
- NFIB (nuclear factor I B)
- ORAI2 (ORAI calcium release-activated calcium modulator 2)
- SETBP1 (SET binding protein 1)
- SGPL1 (sphingosine-1-phosphate lyase 1)
- SLIT1 (slit guidance ligand 1)
- TMED4 (transmembrane p24 trafficking protein 4)
- VEGFA (vascular endothelial growth factor A)
- VPS8 (VPS8 subunit of CORVET complex)
- ZBTB47 (zinc finger and BTB domain containing 47)

Weak evidence from PAR-CLIP, PMID 23592263 (42):
ABCC6, AGO2, APH1A, ARIH2, ASB16, BBC3, BCL7A, BRPF1, CYP11A1, CYP4A11, CYP4A22, DIRAS1, DNLZ, EFNA1, FOXRED2, HAPSTR1, IRX2-DT, MEF2D, MEX3A, MRPL12, NACC1, NFIX, NLRP6, PHYKPL, PITPNM3,
PLEKHA3, PPP6R1, RICTOR, SAA1, SF3B3, SH3PXD2A, SIX5, SPART, TAOK1, TIMCC, TRAF6, UBE2Q1, XRCC3, ZER1, ZNF28, ZNF561, ZNF8

Weak evidence from PAR-CLIP, PMID 24398324 (5):
CREB3L2, GIGYF1, HOXC6, RFWD3, ZBTB22

Weak evidence from PAR-CLIP, PMID 26701625 (43):
- ACACA (acetyl-CoA carboxylase alpha)
- AP2M1 (adaptor related protein complex 2 subunit mu 1)
- CASKIN2 (CASK interacting protein 2)
- CD276 (CD276 molecule)
- CHERP (calcium homeostasis endoplasmic reticulum protein)
- CSK (C-terminal Src kinase)
- DAB2IP (DAB2 interacting protein)
- DIAPH1 (diaphanous related formin 1)
- FGF19 (fibroblast growth factor 19)
- FZR1 (fizzy and cell division cycle 20 related 1)
- G6PD (glucose-6-phosphate dehydrogenase)
- GINS3 (GINS complex subunit 3)
- HOXA7 (homeobox A7)
- KLF13 (KLF transcription factor 13)
- KMT2A (lysine methyltransferase 2A)
- LINC03040 (long independently transcribed non-coding RNA 3040)
- MAP2K3 (mitogen-activated protein kinase kinase 3)
- MDFI (MyoD family inhibitor)
- MIDN (midnolin)
- MPP2 (MAGUK p55 scaffold protein 2)
- NUCB1 (nucleobindin 1)
- NUDT3 (nudix hydrolase 3)
- NUP62 (nucleoporin 62)
- PABPN1 (poly(A) binding protein nuclear 1)
- PEA15 (proliferation and apoptosis adaptor protein 15)
- POLR2E (RNA polymerase II, I and III subunit E)
- PTPN9 (protein tyrosine phosphatase non-receptor type 9)
- RBCK1 (RANBP2-type and C3HC4-type zinc finger containing 1)
- RHOA (ras homolog family member A)
- RNF185 (ring finger protein 185)
- RNF40 (ring finger protein 40)
- RPL41 (ribosomal protein L41)
- SCAMP4 (secretory carrier membrane protein 4)
- SECISBP2L (SECIS binding protein 2 like)
- SETD1B (SET domain containing 1B, histone lysine methyltransferase)
- SPRY4 (sprouty RTK signaling antagonist 4)
- TCF3 (transcription factor 3)
- TMEM54 (transmembrane protein 54)
- TULP3 (TUB like protein 3)
- UNC5B (unc-5 netrin receptor B)
- ZBTB46 (zinc finger and BTB domain containing 46)
- ZNF251 (zinc finger protein 251)
- ZNF764 (zinc finger protein 764)

Weak evidence from PAR-CLIP, PMID 27292025 (10):
ACOX1, ATL2, CEP97, CLASP1, CLPB, MDK, PLEKHG3, PTGES3L, RAB5B, RPL14

microRNA: hsa-miR-6769a-5p
